EC 1.1.1.313: sulfoacetaldehyde reductase (NADPH)

Class: Oxidoreductases (EC 1.-.-.-) > Acting on the CH-OH group of donors (EC 1.1.-.-) > With NAD(+) or NADP(+) as acceptor (EC 1.1.1.-)
Reaction catalysed:
- 2-hydroxyethane-1-sulfonate + NADP(+) = sulfoacetaldehyde + NADPH + H(+)
Rhea reactions: 2-hydroxyethane-1-sulfonate + NADP(+) = sulfoacetaldehyde + NADPH + H(+) (RHEA:29591)
Comments:
- Catalyzes the reaction only in the opposite direction.
- Involved in taurine degradation.
- The bacterium Chromohalobacter salexigens strain DSM 3043 possesses two enzymes that catalyze this reaction, a constitutive enzyme (encoded by isfD2) and an inducible enzyme (encoded by isfD).
- The latter is induced by taurine, and is responsible for most of the activity observed in taurine-grown cells. cf. EC 1.1.1.433.
Pathways recorded on its proteins:
- Organosulfur degradation (3)

Swiss-Prot proteins (3 in 2 organisms):
- Chromohalobacter israelensis (strain ATCC BAA-138 / DSM 3043 / CIP 106854 / NCIMB 13768 / 1H11) (Chromohalobacter salexigens): isfD2 (Q1QU27), isfD (Q1R183)
- Klebsiella oxytoca: isfD (D3U1D9)
